Chemically guided approaches for discovering and understanding biological function in microbial genome sequencing data
Using Chemical Knowledge to Uncover New Biological Function: Discovery of the Cylindrocyclophane Biosynthetic Pathway. Hitomi Nakamura, et al. Synlett. ;24(12):1464-1470. PMC6853628, S1
